WD repeat DCAF8
Organism: Homo sapiens
Source: UniProt family, family

Members (3):
DCAF8, DCAF8L1, DCAF8L2